opn3 (ZFIN:ZDB-GENE-080227-16)
Organism: Danio rerio
Type: Gene Ontology causal activity model

Annotated activities:
- opn3 has retinal binding [PMID 27532629]